Transport; Inner Membrane in Escherichia coli S88
Subsystem of iECS88_1305, a genome-scale metabolic model of Escherichia coli S88. It holds 9 reactions and 1 gene.

- Cyanate [periplasm] + H+ [periplasm] -> Cyanate [cytosol] + H+ [cytosol]. Cyanate transport via proton symport (periplasm), no gene assigned.
- H+ [periplasm] + S-Methyl-L-methionine [periplasm] -> H+ [cytosol] + S-Methyl-L-methionine [cytosol]. S-methylmethionine permease (periplasm), no gene assigned.
- 2(alpha-D-Mannosyl)-D-glycerate [periplasm] + Phosphoenolpyruvate [cytosol] -> 2(alpha-D-Mannosyl-6-phosphate)-D-glycerate [cytosol] + Pyruvate [cytosol]. 2-O-alpha-mannosyl-D-glycerate transport via PEP:Pyr PTS (periplasm), no gene assigned.
- 5-Dehydro-D-gluconate [periplasm] + H+ [periplasm] <-> 5-Dehydro-D-gluconate [cytosol] + H+ [cytosol]. 5-Dehydro-D-gluconate transport via proton symport, reversible (periplasm), no gene assigned.
- H+ [periplasm] + Psicoselysine [periplasm] -> H+ [cytosol] + Psicoselysine [cytosol]. Psicoselysine transport via proton symport (periplasm), no gene assigned.
- H+ [cytosol] + Indole [cytosol] -> H+ [periplasm] + Indole [periplasm]. Indole transport via proton symport, irreversible (periplasm), encoded by acrA [ECS88_0460].
- H+ [periplasm] + L-Idonate [periplasm] <-> H+ [cytosol] + L-Idonate [cytosol]. L-idonate transport via proton symport, reversible (periplasm) (EC 3.6.3), no gene assigned.
- 3-(3-hydroxy-phenyl)propionate [periplasm] + H+ [periplasm] <-> 3-(3-hydroxy-phenyl)propionate [cytosol] + H+ [cytosol]. 3-(3-hydroxyphenyl)propionate transport via proton symport, reversible (periplasm), no gene assigned.
- 3-hydroxycinnamic acid [periplasm] + H+ [periplasm] <-> 3-hydroxycinnamic acid [cytosol] + H+ [cytosol]. 3-hydroxycinnamic acid transport via proton symport, reversible (periplasm), no gene assigned.